# MYOD/E12E47
Type: complex
Organism: Homo sapiens
Identifier: SIGNOR-C127
Members: MYOD1, TCF3

Curated causal relations that act on it:
- ID1 (DNA-binding protein inhibitor ID-1) down-regulates the activity of MYOD/E12E47 (complex) by binding.
  Evidence (PMID 9242638; Mus musculus; 2): All three Ids bound with high affinity to E proteins .Each Id was able to disrupt the ability of E protein-MyoD complexes to transactivate from a muscle creatine kinase reporter construct in vivo.
- ID2 (DNA-binding protein inhibitor ID-2) down-regulates the activity of MYOD/E12E47 (complex) by binding.
  Evidence (PMID 9242638; Mus musculus, C3H10T1/2 cell; 2): All three Ids bound with high affinity to E proteins .Each Id was able to disrupt the ability of E protein-MyoD complexes to transactivate from a muscle creatine kinase reporter construct in vivo.
- ID3 (DNA-binding protein inhibitor ID-3) down-regulates the activity of MYOD/E12E47 (complex) by binding.
  Evidence (PMID 9242638; Mus musculus, C3H10T1/2 cell; 2): All three Ids bound with high affinity to E proteins .Each Id was able to disrupt the ability of E protein-MyoD complexes to transactivate from a muscle creatine kinase reporter construct in vivo.
- MYOD1 (Myoblast determination protein 1) is a component of MYOD/E12E47 (complex).
  Evidence (PMID 18094043; Mus musculus, skeletal muscle): MyoD omodimers or heterodimers of MyoD plus E12 or E47 serve as transcription factor complexes that bind to CANNTG consensus sites in the promoter regions of genes, performing major functions in specification and differentiation of skeletl muscle precursor cells.
- TCF3 (Transcription factor E2-alpha) is a component of MYOD/E12E47 (complex).
  Evidence (PMID 18094043; Mus musculus, skeletal muscle): MyoD omodimers or heterodimers of MyoD plus E12 or E47 serve as transcription factor complexes that bind to CANNTG consensus sites in the promoter regions of genes, performing major functions in specification and differentiation of skeletl muscle precursor cells.